SPAG9 (sperm associated antigen 9)
Signalling relations curated in SPIKE. Organism: Homo sapiens.

- Upstream: ATR regulates (effect not stated) SPAG9 by phosphorylation. QIN [Mu 2007, PMID 17478428]
- Upstream: ATM regulates (effect not stated) SPAG9 by phosphorylation [Matsuoka 2007, PMID 17525332]
- Interacts with: MAPK14 (IP) [PMID 16189514]; MAP3K3 (IP) [PMID 16189514]; NFKB1 (IP) [PMID 14743216]; EIF4A2 (IP) [PMID 17353931]; MAX (IP) [PMID 16189514]